STAT5A (Homo sapiens): relations recorded in Comparative Toxicogenomics Database
Pathway Commons computed the links between genes from records about chemicals. Many just mean that two genes share a chemical or a treatment in the cited papers.

STAT5A controls expression of CNR1 [PMID 17041005]; GATA3 [PMID 16434616]; IL4 [PMID 14614860, 15004274, 16434616]; OPRM1 [PMID 16434616].
STAT5A has its expression controlled by NOG [PMID 27188386]; NR1I2 [PMID 21127053].
STAT5A has its state changed by CSF2 [PMID 7537213, 7720707, 8197455, 8665850, 8671609, 8977232 and 7 more]; CYBA [PMID 20523355]; IL15 [PMID 7568001, 7719938, 25582338, 26500048, 28066259]; IL2 [PMID 7479881, 7543676, 7568001, 7719937, 7719938, 7777534 and 13 more]; IL6 [PMID 18638462]; IL7 [PMID 7489741, 8631883, 8709637, 9715265, 10851055, 19864382 and 1 more]; SLC2A4 [PMID 34904774]; THPO.
STAT5A is affected by 17beta-estradiol [PMID 19920132, 20826375, 25575267, 31614463]; Arsenic [PMID 27838757]; Arsenic Trioxide [PMID 17121903, 18349030, 29266867, 29944906]; Bisphenol B [PMID 34186270]; Dasatinib [PMID 29266867]; Delta(9)-tetrahydrocannabinol [PMID 16434616, 17041005, 30026298]; Gold [PMID 27470402]; N(alpha)-methyl-L-tryptophan [PMID 31054353]; NORCANTHARIDIN [PMID 21266192]; Resveratrol [PMID 26911335]; S-(1,2-dichlorovinyl)-L-cysteine [PMID 35811015]; Vitamin E [PMID 19244175]; all-trans-retinoic acid [PMID 33167477]; alpinumisoflavone [PMID 23850732]; aristolochic acid A [PMID 33212167]; bisphenol A [PMID 34186270]; calcitriol [PMID 21592394]; capillarisin [PMID 24333736]; cisplatin [PMID 29944906]; cobalt dichloride [PMID 22941251]; copper(II) sulfate [PMID 19549813]; curcumin [PMID 16959222]; cyclosporin A [PMID 25562108]; dexamethasone [PMID 14632786]; dibenziodolium [PMID 20523355].
STAT5A is affected by dorsomorphin [PMID 27188386]; doxorubicin [PMID 29803840]; hydrogen peroxide [PMID 34581912]; imatinib methanesulfonate [PMID 15604220]; ivermectin [PMID 34904774]; lipopolysaccharide [PMID 10975854, 24056979, 25725100, 26582142, 35811015]; methotrexate [PMID 17400583]; momelotinib [PMID 27470402]; mycophenolic acid [PMID 15604220]; nickel atom [PMID 24768652, 25583101]; nickel sulfate [PMID 16780908]; niclosamide [PMID 36318118]; palbociclib [PMID 27099147]; pevonedistat [PMID 24634471]; phenylmercury acetate [PMID 26272509, 27188386]; phorbol 13-acetate 12-myristate [PMID 20523355]; ponatinib [PMID 22875613, 25053825]; progesterone [PMID 16175315, 21768398]; quercetin [PMID 27470402]; quizartinib [PMID 25053825, 34665271]; rifampicin [PMID 21127053]; romidepsin [PMID 34665271]; rotenone [PMID 29955902]; silicon dioxide [PMID 25351596, 25895662]; sodium arsenite [PMID 25879800, 34032870].
STAT5A is affected by sorafenib [PMID 17595328, 23036488, 26911335]; sunitinib [PMID 31533062]; tert-butyl hydroperoxide [PMID 12766906]; testosterone [PMID 21592394]; tofacitinib [PMID 21155605, 22705984, 26244872]; troglitazone [PMID 19140230]; valproic acid [PMID 25979313, 28853863, 29154799, 29201983]; zoledronic acid [PMID 24714768].
STAT5A is in a complex with CSF2RA [PMID 12039028].